MNXR188600: Orotate phosphoribosyltransferase

Reaction: orotidine 5'-phosphate (MNXM1103557) + diphosphate (MNXM11) = 5-phospho-alpha-D-ribose 1-diphosphate (MNXM1104453) + orotate (MNXM235)
Mass and charge balanced.
Compounds:
- orotidine 5'-phosphate (MNXM1103557; chebi:57538), C10H10N2O11P, charge -3, SMILES O=C1C=C(C(=O)[O-])N([C@@H]2O[C@H](COP(=O)([O-])[O-])[C@@H](O)[C@H]2O)C(=O)N1
- diphosphate (MNXM11; chebi:33019), HO7P2, charge -3, SMILES [H]OP(=O)([O-])OP(=O)([O-])[O-]
- 5-phospho-alpha-D-ribose 1-diphosphate (MNXM1104453; chebi:58017), C5H8O14P3, charge -5, SMILES O=P([O-])([O-])OC[C@H]1O[C@H](OP(=O)([O-])OP(=O)([O-])[O-])[C@H](O)[C@@H]1O
- orotate (MNXM235; chebi:30839), C5H3N2O4, charge -1, SMILES O=C1C=C(C(=O)[O-])NC(=O)N1
EC numbers: 2.4.2.10 (orotate phosphoribosyltransferase)

The same reaction in each source database:
- BiGG ORPT (Orotate phosphoribosyltransferase): Orotate C5H3N2O4 + 5-Phospho-alpha-D-ribose 1-diphosphate = Orotidine 5'-phosphate + Diphosphate
- KEGG R01870 (orotidine-5'-phosphate:diphosphate phospho-alpha-D-ribosyl-transferase): Orotidine 5'-phosphate + Diphosphate <=> Orotate + 5-Phospho-alpha-D-ribose 1-diphosphate
- MetaCyc OROPRIBTRANS-RXN: orotidine 5'-phosphate + diphosphate <=> 5-phospho-alpha-D-ribose 1-diphosphate + orotate
- Rhea 10380: orotidine 5'-phosphate + diphosphate = orotate + 5-phospho-alpha-D-ribose 1-diphosphate
- SABIO-RK 401: Diphosphate + Orotidine 5'-phosphate = 5-Phospho-alpha-D-ribose 1-diphosphate + Orotate
- ModelSEED rxn01362 (Orotidine-5'-phosphate:diphosphate phospho-alpha-D-ribosyl-transferase; OPRT; OPRTase; Orotate phosphoribosyltransferase; Orotidine-5'-phosphate diphosphorylase; Orotidine-5'-phosphate pyrophosphorylase; Orotidine-5'-phosphate:pyrophosphate phosphoribosyltransferase; Orotidylic acid phosphorylase; R01870; orotate phosphoribosyl pyrophosphate transferase; orotate phosphoribosyltransferase; orotatephosphoribosyltransferase; orotic acid phosphoribosyltransferase; orotidine 5'-monophosphate pyrophosphorylase; orotidine monophosphate pyrophosphorylase; orotidine phosphoribosyltransferase; orotidine-5'-phosphate pyrophosphorylase; orotidine-5'-phosphate:diphosphate phospho-alpha-D-ribosyl-transferase; orotidylate phosphoribosyltransferase; orotidylate pyrophosphorylase; orotidylic acid phosphorylase; orotidylic acid pyrophosphorylase; orotidylic phosphorylase; orotidylic pyrophosphorylase): PPi + H+ + Orotidylic acid = PRPP + Orotate
- ModelSEED rxn28053 (Orotidine-5'-phosphate pyrophosphorylase; OPRT; OPRTase; OROPRIBTRANS-RXN.d; Orotate phosphoribosyltransferase; Orotidine-5'-phosphate diphosphorylase; Orotidine-5'-phosphate:diphosphate phospho-alpha-D-ribosyl-transferase; Orotidine-5'-phosphate:pyrophosphate phosphoribosyltransferase; Orotidylic acid phosphorylase; orotate phosphoribosyl pyrophosphate transferase; orotate phosphoribosyltransferase; orotatephosphoribosyltransferase; orotic acid phosphoribosyltransferase; orotidine 5'-monophosphate pyrophosphorylase; orotidine monophosphate pyrophosphorylase; orotidine phosphoribosyltransferase; orotidine-5'-phosphate pyrophosphorylase; orotidine-5'-phosphate:diphosphate phospho-alpha-D-ribosyl-transferase; orotidylate phosphoribosyltransferase; orotidylate pyrophosphorylase; orotidylic acid phosphorylase; orotidylic acid pyrophosphorylase; orotidylic phosphorylase; orotidylic pyrophosphorylase): PPi + H+ + Orotidylic acid = PRPP + Orotate
- ModelSEED rxn38243 (OROPRIBTRANS-RXN.e; OPRT; OPRTase; Orotate phosphoribosyltransferase; Orotidine-5'-phosphate diphosphorylase; Orotidine-5'-phosphate pyrophosphorylase; Orotidine-5'-phosphate:diphosphate phospho-alpha-D-ribosyl-transferase; Orotidine-5'-phosphate:pyrophosphate phosphoribosyltransferase; Orotidylic acid phosphorylase; orotate phosphoribosyl pyrophosphate transferase; orotate phosphoribosyltransferase; orotatephosphoribosyltransferase; orotic acid phosphoribosyltransferase; orotidine 5'-monophosphate pyrophosphorylase; orotidine monophosphate pyrophosphorylase; orotidine phosphoribosyltransferase; orotidine-5'-phosphate pyrophosphorylase; orotidine-5'-phosphate:diphosphate phospho-alpha-D-ribosyl-transferase; orotidylate phosphoribosyltransferase; orotidylate pyrophosphorylase; orotidylic acid phosphorylase; orotidylic acid pyrophosphorylase; orotidylic phosphorylase; orotidylic pyrophosphorylase): PPi + H+ + Orotidylic acid = PRPP + Orotate
- VMH OROTPT: 5-Phospho-alpha-D-ribose 1-diphosphate + Orotate => Diphosphate + Orotidine 5-phosphate
- VMH ORPT: Diphosphate + Orotidine 5-phosphate => Orotate + 5-Phospho-alpha-D-ribose 1-diphosphate
